Data on one enzyme class from the literature (BRENDA) (part 6 of 6)
Reaction: orotidine 5'-phosphate = UMP + CO2
Natural substrates and products in Rhodotorula toruloides: Orotidine 5'-phosphate -> UMP + CO2 [Yang 2008]
Cloning in Rhodotorula toruloides: into the vector pYES2CT [Yang 2008]
Application in Rhodotorula toruloides: biotechnology (to develop a marker recycling system, the orotidine-5'-monophosphate decarboxylase gene of Rhodosporidium toruloides is isolated) [Yang 2008]
Function in Thermoplasma acidophilum: metabolism (essential enzyme in pyrimidine biosynthesis) [Yaoi 2000]
Molecular weight in Thermoplasma acidophilum: 22800 Da (calculated from sequence) [Yaoi 2000]
Cloning in Thermoplasma acidophilum: expressed in Escherichia coli [Yaoi 2000]
Substrates and products in Pisum sativum: Orotidine 5'-phosphate -> UMP + CO2 [Murray 1971]
Source tissue in Pisum sativum: cotyledon [Murray 1971]
Molecular weight in Pisum sativum: 62000 Da (gel filtration) [Murray 1971]
Storage in Pisum sativum: -25°C, stable [Murray 1971]
Natural substrates and products in Blakeslea trispora: Orotidine 5'-phosphate -> UMP + CO2 (last common step in pyrimidine biosynthesis, constitutive expression) [Quiles-Rosillo 2003]
Substrates and products in Blakeslea trispora: Orotidine 5'-phosphate -> UMP + CO2 [Quiles-Rosillo 2003]
Cloning in Blakeslea trispora: pyrG gene, expression in Mucor circinelloides MU223, sequencing [Quiles-Rosillo 2003]
Substrates and products in Rattus norvegicus: Orotidine 5'-phosphate -> UMP + CO2 (absolutely specific) [Reiter 1984]
Specific activity in Rattus norvegicus: enzyme assay [Reiter 1984]
Natural substrates and products in Saccharomyces cerevisiae BJ5464: Orotidine 5'-phosphate -> UMP + CO2 (catalyzes the final step of de novo pyrimidine nucleotide biosynthesis) [Cui 1999]
Substrates and products in Saccharomyces cerevisiae BJ5464: Orotidine 5'-phosphate -> UMP + CO2 (mechanism) [Cui 1999]
Natural substrates and products in Blakeslea trispora NRRL2895(+): Orotidine 5'-phosphate -> UMP + CO2 (last common step in pyrimidine biosynthesis, constitutive expression) [Quiles-Rosillo 2003]
Substrates and products in Blakeslea trispora NRRL2895(+): Orotidine 5'-phosphate -> UMP + CO2 [Quiles-Rosillo 2003]
Substrates and products in Methanobacterium thermoautotrophicus DSM 1053: Orotidine 5'-phosphate -> UMP + CO2 [Iiams 2011]; computed kinetic isotope effects support a direct decarboxylation mechanism. Data suggest a role for Lys72 in stabilizing the transition state in the catalysis of orotidine 5'-phosphate and, to a somewhat lesser extent, in 5-fluoro-orotidine 5'-phosphate [Vardi-Kilshtain 2013]
Substrates and products in Aspergillus nidulans: Orotidine 5'-phosphate -> UMP + CO2 [Oakley 1987]
Substrates and products in Saccharomyces cerevisiae 15C: Orotidine 5'-phosphate -> UMP + CO2 [Acheson 1990, Bell 1991]
Natural substrates and products in Sulfolobus acidocaldarius DG6 / ATCC 49426: Orotidine 5'-phosphate -> UMP + CO2 [Maiorano 1999]
Substrates and products in Methanothermobacter thermautotrophicus DSM 1053: Orotidine 5'-phosphate -> UMP + CO2 (the remote 5'-phosphate group of the substrate activates the enzyme 240 millionfold, the activation corresponds to an intrinsic binding energy of 11.4 kcal/mol. This intrinsic binding energy is used to allow interactions both near the N-terminus of the active site loop and across the domain interface that stabilize both the Ec-S and Ec-S* complexes relative to the Eo-S complex) [Desai 2012]
Natural substrates and products in Pestalotiopsis microspora NK17: Orotidine 5'-phosphate -> UMP + CO2 [Chen 2015]

Enzyme: EC 4.1.1.23: orotidine-5'-phosphate decarboxylase.
Protein in Rhodotorula toruloides: ura3 (B3GF12) [Yang 2008]
Names used in Rhodotorula toruloides: OMP decarboxylase [Yang 2008]; Orotidine-5'-monophosphate decarboxylase [Yang 2008]
Protein in Thermoplasma acidophilum: pyrF (O74110) [Yaoi 2000]
Names used in Thermoplasma acidophilum: Orotidine-5'-monophosphate decarboxylase [Yaoi 2000]; PyrF [Yaoi 2000]
Protein in Pisum sativum: studied in [Murray 1971]
Protein in Blakeslea trispora: pyrG (Q870M2) [Quiles-Rosillo 2003]
Names used in Blakeslea trispora: OMPD [Quiles-Rosillo 2003]
Protein in Rattus norvegicus: studied in [Reiter 1984]
Protein in Saccharomyces cerevisiae BJ5464: studied in [Cui 1999]
Protein in Blakeslea trispora NRRL2895(+): pyrG (Q870M2) [Quiles-Rosillo 2003]
Protein in Methanobacterium thermoautotrophicus DSM 1053: pyrF (O26232) [Iiams 2011, Vardi-Kilshtain 2013]
Protein in Aspergillus nidulans: studied in [Oakley 1987]
Protein in Saccharomyces cerevisiae 15C: studied in [Acheson 1990, Bell 1991]
Protein in Sulfolobus acidocaldarius DG6 / ATCC 49426: studied in [Maiorano 1999]
Protein in Methanothermobacter thermautotrophicus DSM 1053: pyrF (O26232) [Desai 2012, Fujihashi 2013]
Protein in Pestalotiopsis microspora NK17: A0A0A0WDU2 [Chen 2015]
Protein in no activity in Treponema pallidum: studied in [Capone 2007]

References:
[Murray 1971] Murray, M.G.; Ross, C. Molecular weight estimations of some pyrimidine-metabolizing enzymes from pea cotyledons by gel filtration (1971), Phytochemistry, 10, 2645-2648.
[Oakley 1987] Oakley, B.R.; Rinehart, J.E.; Mitchell, B.L.; Oakley, C.E.; Carmona, C.; Gray, G.L.; May, G.S. Cloning, mapping and molecular analysis of the pyrG (orotidine-5'-phosphate decarboxylase) gene of Aspergillus nidulans (1987), Gene, 61, 385-399.
[Reiter 1984] Reiter, S.; Gröbner, W. Orotidine-5'-phosphate decarboxylase (1984), Methods Enzym. Anal. , 3rd Ed. (Bergmeyer, H. U. , ed. ), 4, 338-346.
[Acheson 1990] Acheson, S.A.; Bell, J.B.; Jones, M.E.; Wolfenden, R. Orotidine-5'-monophosphate decarboxylase catalysis: kinetic isotope effects and the state of hybridization of a bound transition-state analogue (1990), Biochemistry, 29, 3198-3202.
[Bell 1991] Bell, J.B.; Jones, M.E. Purification and characterization of yeast orotidine 5'-monophosphate decarboxylase overexpressed from plasmid PGU2 (1991), J. Biol. Chem., 266, 12662-12667.
[Cui 1999] Cui, W.; DeWitt, J.G.; Miller, S.M.; Wu, W. No metal cofactor in orotidine 5'-monophosphate decarboxylase (1999), Biochem. Biophys. Res. Commun., 259, 133-135.
[Maiorano 1999] Maiorano, J.N.; Grogan, D.W. Extremely thermostable orotidine-5'-monophosphate decarboxylase from the archaeon Sulfolobus acidocaldarius (1999), FEMS Microbiol. Lett., 174, 81-87.
[Quiles-Rosillo 2003] Quiles-Rosillo, M.D.; Ruiz-Vazquez, R.M.; Torres-Martinez, S.; Garre, V. Cloning, characterization and heterologous expression of the Blakeslea trispora gene encoding orotidine-5'-monophosphate decarboxylase (2003), FEMS Microbiol. Lett., 222, 229-236.
[Capone 2007] Capone, R.F.; Ning, Y.; Pakulis, N.; Alhazzazi, T.; Fenno, J.C. Characterization of Treponema denticola pyrF encoding orotidine-5-monophosphate decarboxylase (2007), FEMS Microbiol. Lett., 268, 261-267.
[Yang 2008] Yang, F.; Zhang, S.; Tang, W.; Zhao, Z.K. Identification of the orotidine-5-monophosphate decarboxylase gene of the oleaginous yeast Rhodosporidium toruloides (2008), Yeast, 25, 623-630.
[Iiams 2011] Iiams, V.; Desai, B.J.; Fedorov, A.A.; Fedorov, E.V.; Almo, S.C.; Gerlt, J.A. Mechanism of the orotidine 5-monophosphate decarboxylase-catalyzed reaction: importance of residues in the orotate binding site (2011), Biochemistry, 50, 8497-8507.
[Desai 2012] Desai, B.J.; Wood, B.M.; Fedorov, A.A.; Fedorov, E.V.; Goryanova, B.; Amyes, T.L.; Richard, J.P.; Almo, S.C.; Gerlt, J.A. Conformational changes in orotidine 5-monophosphate decarboxylase: a structure-based explanation for how the 5-phosphate group activates the enzyme (2012), Biochemistry, 51, 8665-8678.
[Vardi-Kilshtain 2013] Vardi-Kilshtain, A.; Doron, D.; Major, D.T. Quantum and classical simulations of orotidine monophosphate decarboxylase: support for a direct decarboxylation mechanism (2013), Biochemistry, 52, 4382-4390.
[Fujihashi 2013] Fujihashi, M.; Ishida, T.; Kuroda, S.; Kotra, L.P.; Pai, E.F.; Miki, K. Substrate distortion contributes to the catalysis of orotidine 5-monophosphate decarboxylase (2013), J. Am. Chem. Soc., 135, 17432-17443.
[Yaoi 2000] Yaoi, T.; Laksanalamai, P.; Jiemjit, A.; Kagawa, H.; Alton, T.; Trent, J. Cloning and characterization of ftsZ and pyrF from the archaeon Thermoplasma acidophilum (2000), Biochem. Biophys. Res. Commun., 275, 936-945 .
[Chen 2015] Chen, L.; Wei, D.; Zhang, Q.; Yu, X.; Wang, Y.; Zhu, X. Orotidine 5'-phosphate decarboxylase-based reusable in situ genetic editing system Development and application in taxol-producing Pestalotiopsis microspora (2015), Eng. Life Sci., 15, 542-549 .